Pathway: pyridoxal 5'-phosphate biosynthesis
Organism: Bacillus anthracis (strain A0248)

Class: Cofactor biosynthesis

Member: Pyridoxal 5'-phosphate synthase subunit PdxS, gene pdxS (BAA_0016), UniProt C3P8Q3, EC 4.3.3.6
  aldehydo-D-ribose 5-phosphate + D-glyceraldehyde 3-phosphate + L-glutamine = pyridoxal 5'-phosphate + L-glutamate + phosphate + 3 H2O + H(+) [RHEA:31507]
  Function: Catalyzes the formation of pyridoxal 5'-phosphate from ribose 5-phosphate (RBP), glyceraldehyde 3-phosphate (G3P) and ammonia. The ammonia is provided by the PdxT subunit. Can also use ribulose 5-phosphate and dihydroxyacetone phosphate as substrates, resulting from enzyme-catalyzed isomerization of RBP and G3P, respectively.
  Evidence for the pathway: by sequence model
Member: Pyridoxal 5'-phosphate synthase subunit PdxT, gene pdxT (BAA_0017), UniProt C3P8Q4, EC 4.3.3.6, 3.5.1.2
  aldehydo-D-ribose 5-phosphate + D-glyceraldehyde 3-phosphate + L-glutamine = pyridoxal 5'-phosphate + L-glutamate + phosphate + 3 H2O + H(+) [RHEA:31507]
  L-glutamine + H2O = L-glutamate + NH4(+) [RHEA:15889]
  Evidence for the pathway: by sequence model
